Hayer2005_AMPAR_CaMKII_strong_coupling (BioModels MODEL9087255381) (part 4 of 7)

Publication: PMID 16110334

166. AC_slash_CaM_dot_PDE1_slash_CaM_dot_PDE1_1: cAMP [geometry] + AC_slash_CaM_dot_PDE1 [geometry] <=> AC_slash_CaM_dot_PDE1_slash_CaM_dot_PDE1_slash_CaM_dot_PDE1_cplx [geometry]
   rate = k1 * cAMP * AC_slash_CaM_dot_PDE1 - k2 * AC_slash_CaM_dot_PDE1_slash_CaM_dot_PDE1_slash_CaM_dot_PDE1_cplx
   with k1 = 1.13398e-16 litre^2 10^-6 mole^-1 second^-1, k2 = 3.6e-15 litre second^-1
   Max activity ~10umol/min/mg in presence of lots of CaM. Affinity is low, 40 uM. k3 = 10, k2 = 40, k1 = (50/40) / 6e5.
167. AC_slash_CaM_dot_PDE1_slash_CaM_dot_PDE1_2: AC_slash_CaM_dot_PDE1_slash_CaM_dot_PDE1_slash_CaM_dot_PDE1_cplx [geometry] => AC_slash_AMP [geometry] + AC_slash_CaM_dot_PDE1 [geometry]
   rate = k3 * AC_slash_CaM_dot_PDE1_slash_CaM_dot_PDE1_slash_CaM_dot_PDE1_cplx
   with k3 = 9e-16 litre second^-1
168. tot_minus_auto_minus_PSD_slash_auton_minus_305_minus_PSD_1: CaMKII_minus_thr286_minus_PSD [geometry_sbo_1_sbc_] + tot_minus_auto_minus_PSD [geometry_sbo_1_sbc_] <=> tot_minus_auto_minus_PSD_slash_auton_minus_305_minus_PSD_slash_auton_minus_305_minus_PSD_cplx [geometry_sbo_1_sbc_]
   rate = k1 * CaMKII_minus_thr286_minus_PSD * tot_minus_auto_minus_PSD - k2 * tot_minus_auto_minus_PSD_slash_auton_minus_305_minus_PSD_slash_auton_minus_305_minus_PSD_cplx
   with k1 = 6e-19 litre^2 10^-6 mole^-1 second^-1, k2 = 2.4e-16 litre second^-1
169. tot_minus_auto_minus_PSD_slash_auton_minus_305_minus_PSD_2: tot_minus_auto_minus_PSD_slash_auton_minus_305_minus_PSD_slash_auton_minus_305_minus_PSD_cplx [geometry_sbo_1_sbc_] => CaMKII_star__star__star__minus_PSD [geometry_sbo_1_sbc_] + tot_minus_auto_minus_PSD [geometry_sbo_1_sbc_]
   rate = k3 * tot_minus_auto_minus_PSD_slash_auton_minus_305_minus_PSD_slash_auton_minus_305_minus_PSD_cplx
   with k3 = 6e-17 litre second^-1
170. tot_minus_auto_minus_PSD_slash_auton_minus_286_minus_PSD_1: CaMKII_minus_CaM_minus_PSD [geometry_sbo_1_sbc_] + tot_minus_auto_minus_PSD [geometry_sbo_1_sbc_] <=> tot_minus_auto_minus_PSD_slash_auton_minus_286_minus_PSD_slash_auton_minus_286_minus_PSD_cplx [geometry_sbo_1_sbc_]
   rate = k1 * CaMKII_minus_CaM_minus_PSD * tot_minus_auto_minus_PSD - k2 * tot_minus_auto_minus_PSD_slash_auton_minus_286_minus_PSD_slash_auton_minus_286_minus_PSD_cplx
   with k1 = 4.99998e-20 litre^2 10^-6 mole^-1 second^-1, k2 = 2e-17 litre second^-1
171. tot_minus_auto_minus_PSD_slash_auton_minus_286_minus_PSD_2: tot_minus_auto_minus_PSD_slash_auton_minus_286_minus_PSD_slash_auton_minus_286_minus_PSD_cplx [geometry_sbo_1_sbc_] => CaMKII_minus_thr286_minus_CaM_minus_PSD [geometry_sbo_1_sbc_] + tot_minus_auto_minus_PSD [geometry_sbo_1_sbc_]
   rate = k3 * tot_minus_auto_minus_PSD_slash_auton_minus_286_minus_PSD_slash_auton_minus_286_minus_PSD_cplx
   with k3 = 5e-18 litre second^-1
172. tot_minus_auto_minus_PSD_slash_auton_minus_autoph_1: CaMKII_minus_PSD [geometry_sbo_1_sbc_] + tot_minus_auto_minus_PSD [geometry_sbo_1_sbc_] <=> tot_minus_auto_minus_PSD_slash_auton_minus_autoph_slash_auton_minus_autoph_cplx [geometry_sbo_1_sbc_]
   rate = k1 * CaMKII_minus_PSD * tot_minus_auto_minus_PSD - k2 * tot_minus_auto_minus_PSD_slash_auton_minus_autoph_slash_auton_minus_autoph_cplx
   with k1 = 1.99998e-19 litre^2 10^-6 mole^-1 second^-1, k2 = 8e-17 litre second^-1
173. tot_minus_auto_minus_PSD_slash_auton_minus_autoph_2: tot_minus_auto_minus_PSD_slash_auton_minus_autoph_slash_auton_minus_autoph_cplx [geometry_sbo_1_sbc_] => CaMKII_minus_thr286_minus_PSD [geometry_sbo_1_sbc_] + tot_minus_auto_minus_PSD [geometry_sbo_1_sbc_]
   rate = k3 * tot_minus_auto_minus_PSD_slash_auton_minus_autoph_slash_auton_minus_autoph_cplx
   with k3 = 2e-17 litre second^-1
174. actCaMKII_minus_PSD_slash_CaMKII_1: AMPAR_memb_slash_A845_star__B845_star_ [geometry_sbo_1_sbc_] + actCaMKII_minus_PSD [geometry_sbo_1_sbc_] <=> actCaMKII_minus_PSD_slash_CaMKII_slash_CaMKII_cplx [geometry_sbo_1_sbc_]
   rate = k1 * AMPAR_memb_slash_A845_star__B845_star_ * actCaMKII_minus_PSD - k2 * actCaMKII_minus_PSD_slash_CaMKII_slash_CaMKII_cplx
   with k1 = 2.77776e-19 litre^2 10^-6 mole^-1 second^-1, k2 = 2e-17 litre second^-1
175. actCaMKII_minus_PSD_slash_CaMKII_2: actCaMKII_minus_PSD_slash_CaMKII_slash_CaMKII_cplx [geometry_sbo_1_sbc_] => AMPAR_memb_slash_A831_star_845_star__B845_star_ [geometry_sbo_1_sbc_] + actCaMKII_minus_PSD [geometry_sbo_1_sbc_]
   rate = k3 * actCaMKII_minus_PSD_slash_CaMKII_slash_CaMKII_cplx
   with k3 = 5e-18 litre second^-1
176. actCaMKII_minus_PSD_slash_CaMKII_sbo_1_sbc__1: AMPAR_memb_slash_A_B845_star_ [geometry_sbo_1_sbc_] + actCaMKII_minus_PSD [geometry_sbo_1_sbc_] <=> actCaMKII_minus_PSD_slash_CaMKII_sbo_1_sbc__slash_CaMKII_sbo_1_sbc__cplx [geometry_sbo_1_sbc_]
   rate = k1 * AMPAR_memb_slash_A_B845_star_ * actCaMKII_minus_PSD - k2 * actCaMKII_minus_PSD_slash_CaMKII_sbo_1_sbc__slash_CaMKII_sbo_1_sbc__cplx
   with k1 = 2.77776e-19 litre^2 10^-6 mole^-1 second^-1, k2 = 2e-17 litre second^-1
177. actCaMKII_minus_PSD_slash_CaMKII_sbo_1_sbc__2: actCaMKII_minus_PSD_slash_CaMKII_sbo_1_sbc__slash_CaMKII_sbo_1_sbc__cplx [geometry_sbo_1_sbc_] => AMPAR_memb_slash_A831_star__B845_star_ [geometry_sbo_1_sbc_] + actCaMKII_minus_PSD [geometry_sbo_1_sbc_]
   rate = k3 * actCaMKII_minus_PSD_slash_CaMKII_sbo_1_sbc__slash_CaMKII_sbo_1_sbc__cplx
   with k3 = 5e-18 litre second^-1
178. actCaMKII_minus_PSD_slash_CaMKII_sbo_2_sbc__1: AMPAR_memb_slash_A845_star__B [geometry_sbo_1_sbc_] + actCaMKII_minus_PSD [geometry_sbo_1_sbc_] <=> actCaMKII_minus_PSD_slash_CaMKII_sbo_2_sbc__slash_CaMKII_sbo_2_sbc__cplx [geometry_sbo_1_sbc_]
   rate = k1 * AMPAR_memb_slash_A845_star__B * actCaMKII_minus_PSD - k2 * actCaMKII_minus_PSD_slash_CaMKII_sbo_2_sbc__slash_CaMKII_sbo_2_sbc__cplx
   with k1 = 2.77776e-19 litre^2 10^-6 mole^-1 second^-1, k2 = 2e-17 litre second^-1
179. actCaMKII_minus_PSD_slash_CaMKII_sbo_2_sbc__2: actCaMKII_minus_PSD_slash_CaMKII_sbo_2_sbc__slash_CaMKII_sbo_2_sbc__cplx [geometry_sbo_1_sbc_] => AMPAR_memb_slash_A831_star_845_star__B [geometry_sbo_1_sbc_] + actCaMKII_minus_PSD [geometry_sbo_1_sbc_]
   rate = k3 * actCaMKII_minus_PSD_slash_CaMKII_sbo_2_sbc__slash_CaMKII_sbo_2_sbc__cplx
   with k3 = 5e-18 litre second^-1
180. actCaMKII_minus_PSD_slash_CaMKII_sbo_3_sbc__1: AMPAR_memb_slash_A_B [geometry_sbo_1_sbc_] + actCaMKII_minus_PSD [geometry_sbo_1_sbc_] <=> actCaMKII_minus_PSD_slash_CaMKII_sbo_3_sbc__slash_CaMKII_sbo_3_sbc__cplx [geometry_sbo_1_sbc_]
   rate = k1 * AMPAR_memb_slash_A_B * actCaMKII_minus_PSD - k2 * actCaMKII_minus_PSD_slash_CaMKII_sbo_3_sbc__slash_CaMKII_sbo_3_sbc__cplx
   with k1 = 2.77776e-19 litre^2 10^-6 mole^-1 second^-1, k2 = 2e-17 litre second^-1
181. actCaMKII_minus_PSD_slash_CaMKII_sbo_3_sbc__2: actCaMKII_minus_PSD_slash_CaMKII_sbo_3_sbc__slash_CaMKII_sbo_3_sbc__cplx [geometry_sbo_1_sbc_] => AMPAR_memb_slash_A831_star__B [geometry_sbo_1_sbc_] + actCaMKII_minus_PSD [geometry_sbo_1_sbc_]
   rate = k3 * actCaMKII_minus_PSD_slash_CaMKII_sbo_3_sbc__slash_CaMKII_sbo_3_sbc__cplx
   with k3 = 5e-18 litre second^-1
182. actCaMKII_minus_PSD_slash_CaMKII_sbo_4_sbc__1: AMPAR_memb_slash_A845_star__B845_star_ [geometry_sbo_1_sbc_] + actCaMKII_minus_PSD [geometry_sbo_1_sbc_] <=> actCaMKII_minus_PSD_slash_CaMKII_sbo_4_sbc__slash_CaMKII_sbo_4_sbc__cplx [geometry_sbo_1_sbc_]
   rate = k1 * AMPAR_memb_slash_A845_star__B845_star_ * actCaMKII_minus_PSD - k2 * actCaMKII_minus_PSD_slash_CaMKII_sbo_4_sbc__slash_CaMKII_sbo_4_sbc__cplx
   with k1 = 2.77776e-19 litre^2 10^-6 mole^-1 second^-1, k2 = 2e-17 litre second^-1
183. actCaMKII_minus_PSD_slash_CaMKII_sbo_4_sbc__2: actCaMKII_minus_PSD_slash_CaMKII_sbo_4_sbc__slash_CaMKII_sbo_4_sbc__cplx [geometry_sbo_1_sbc_] => AMPAR_memb_slash_A845_star__B831_star_845_star_ [geometry_sbo_1_sbc_] + actCaMKII_minus_PSD [geometry_sbo_1_sbc_]
   rate = k3 * actCaMKII_minus_PSD_slash_CaMKII_sbo_4_sbc__slash_CaMKII_sbo_4_sbc__cplx
   with k3 = 5e-18 litre second^-1
184. actCaMKII_minus_PSD_slash_CaMKII_sbo_5_sbc__1: AMPAR_memb_slash_A_B845_star_ [geometry_sbo_1_sbc_] + actCaMKII_minus_PSD [geometry_sbo_1_sbc_] <=> actCaMKII_minus_PSD_slash_CaMKII_sbo_5_sbc__slash_CaMKII_sbo_5_sbc__cplx [geometry_sbo_1_sbc_]
   rate = k1 * AMPAR_memb_slash_A_B845_star_ * actCaMKII_minus_PSD - k2 * actCaMKII_minus_PSD_slash_CaMKII_sbo_5_sbc__slash_CaMKII_sbo_5_sbc__cplx
   with k1 = 2.77776e-19 litre^2 10^-6 mole^-1 second^-1, k2 = 2e-17 litre second^-1
185. actCaMKII_minus_PSD_slash_CaMKII_sbo_5_sbc__2: actCaMKII_minus_PSD_slash_CaMKII_sbo_5_sbc__slash_CaMKII_sbo_5_sbc__cplx [geometry_sbo_1_sbc_] => AMPAR_memb_slash_A_B831_star_845_star_ [geometry_sbo_1_sbc_] + actCaMKII_minus_PSD [geometry_sbo_1_sbc_]
   rate = k3 * actCaMKII_minus_PSD_slash_CaMKII_sbo_5_sbc__slash_CaMKII_sbo_5_sbc__cplx
   with k3 = 5e-18 litre second^-1
186. actCaMKII_minus_PSD_slash_CaMKII_sbo_6_sbc__1: AMPAR_memb_slash_A845_star__B [geometry_sbo_1_sbc_] + actCaMKII_minus_PSD [geometry_sbo_1_sbc_] <=> actCaMKII_minus_PSD_slash_CaMKII_sbo_6_sbc__slash_CaMKII_sbo_6_sbc__cplx [geometry_sbo_1_sbc_]
   rate = k1 * AMPAR_memb_slash_A845_star__B * actCaMKII_minus_PSD - k2 * actCaMKII_minus_PSD_slash_CaMKII_sbo_6_sbc__slash_CaMKII_sbo_6_sbc__cplx
   with k1 = 2.77776e-19 litre^2 10^-6 mole^-1 second^-1, k2 = 2e-17 litre second^-1
187. actCaMKII_minus_PSD_slash_CaMKII_sbo_6_sbc__2: actCaMKII_minus_PSD_slash_CaMKII_sbo_6_sbc__slash_CaMKII_sbo_6_sbc__cplx [geometry_sbo_1_sbc_] => AMPAR_memb_slash_A845_star__B831_star_ [geometry_sbo_1_sbc_] + actCaMKII_minus_PSD [geometry_sbo_1_sbc_]
   rate = k3 * actCaMKII_minus_PSD_slash_CaMKII_sbo_6_sbc__slash_CaMKII_sbo_6_sbc__cplx
   with k3 = 5e-18 litre second^-1
188. actCaMKII_minus_PSD_slash_CaMKII_sbo_7_sbc__1: AMPAR_memb_slash_A_B [geometry_sbo_1_sbc_] + actCaMKII_minus_PSD [geometry_sbo_1_sbc_] <=> actCaMKII_minus_PSD_slash_CaMKII_sbo_7_sbc__slash_CaMKII_sbo_7_sbc__cplx [geometry_sbo_1_sbc_]
   rate = k1 * AMPAR_memb_slash_A_B * actCaMKII_minus_PSD - k2 * actCaMKII_minus_PSD_slash_CaMKII_sbo_7_sbc__slash_CaMKII_sbo_7_sbc__cplx
   with k1 = 2.77776e-19 litre^2 10^-6 mole^-1 second^-1, k2 = 2e-17 litre second^-1
189. actCaMKII_minus_PSD_slash_CaMKII_sbo_7_sbc__2: actCaMKII_minus_PSD_slash_CaMKII_sbo_7_sbc__slash_CaMKII_sbo_7_sbc__cplx [geometry_sbo_1_sbc_] => AMPAR_memb_slash_A_B831_star_ [geometry_sbo_1_sbc_] + actCaMKII_minus_PSD [geometry_sbo_1_sbc_]
   rate = k3 * actCaMKII_minus_PSD_slash_CaMKII_sbo_7_sbc__slash_CaMKII_sbo_7_sbc__cplx
   with k3 = 5e-18 litre second^-1
190. actCaMKII_minus_PSD_slash_CaMKII_sbo_8_sbc__1: AMPAR_memb_slash_A845_star__B831_star_845_star_ [geometry_sbo_1_sbc_] + actCaMKII_minus_PSD [geometry_sbo_1_sbc_] <=> actCaMKII_minus_PSD_slash_CaMKII_sbo_8_sbc__slash_CaMKII_sbo_8_sbc__cplx [geometry_sbo_1_sbc_]
   rate = k1 * AMPAR_memb_slash_A845_star__B831_star_845_star_ * actCaMKII_minus_PSD - k2 * actCaMKII_minus_PSD_slash_CaMKII_sbo_8_sbc__slash_CaMKII_sbo_8_sbc__cplx
   with k1 = 2.77776e-19 litre^2 10^-6 mole^-1 second^-1, k2 = 2e-17 litre second^-1
191. actCaMKII_minus_PSD_slash_CaMKII_sbo_8_sbc__2: actCaMKII_minus_PSD_slash_CaMKII_sbo_8_sbc__slash_CaMKII_sbo_8_sbc__cplx [geometry_sbo_1_sbc_] => AMPAR_memb_slash_A835_star_845_star__B835_star_845_star_ [geometry_sbo_1_sbc_] + actCaMKII_minus_PSD [geometry_sbo_1_sbc_]
   rate = k3 * actCaMKII_minus_PSD_slash_CaMKII_sbo_8_sbc__slash_CaMKII_sbo_8_sbc__cplx
   with k3 = 5e-18 litre second^-1
192. actCaMKII_minus_PSD_slash_CaMKII_sbo_9_sbc__1: AMPAR_memb_slash_A_B831_star_845_star_ [geometry_sbo_1_sbc_] + actCaMKII_minus_PSD [geometry_sbo_1_sbc_] <=> actCaMKII_minus_PSD_slash_CaMKII_sbo_9_sbc__slash_CaMKII_sbo_9_sbc__cplx [geometry_sbo_1_sbc_]
   rate = k1 * AMPAR_memb_slash_A_B831_star_845_star_ * actCaMKII_minus_PSD - k2 * actCaMKII_minus_PSD_slash_CaMKII_sbo_9_sbc__slash_CaMKII_sbo_9_sbc__cplx
   with k1 = 2.77776e-19 litre^2 10^-6 mole^-1 second^-1, k2 = 2e-17 litre second^-1
193. actCaMKII_minus_PSD_slash_CaMKII_sbo_9_sbc__2: actCaMKII_minus_PSD_slash_CaMKII_sbo_9_sbc__slash_CaMKII_sbo_9_sbc__cplx [geometry_sbo_1_sbc_] => AMPAR_memb_slash_A831_star__B831_star_845_star_ [geometry_sbo_1_sbc_] + actCaMKII_minus_PSD [geometry_sbo_1_sbc_]
   rate = k3 * actCaMKII_minus_PSD_slash_CaMKII_sbo_9_sbc__slash_CaMKII_sbo_9_sbc__cplx
   with k3 = 5e-18 litre second^-1
194. actCaMKII_minus_PSD_slash_CaMKII_sbo_10_sbc__1: AMPAR_memb_slash_A845_star__B831_star_ [geometry_sbo_1_sbc_] + actCaMKII_minus_PSD [geometry_sbo_1_sbc_] <=> actCaMKII_minus_PSD_slash_CaMKII_sbo_10_sbc__slash_CaMKII_sbo_10_sbc__cplx [geometry_sbo_1_sbc_]
   rate = k1 * AMPAR_memb_slash_A845_star__B831_star_ * actCaMKII_minus_PSD - k2 * actCaMKII_minus_PSD_slash_CaMKII_sbo_10_sbc__slash_CaMKII_sbo_10_sbc__cplx
   with k1 = 2.77776e-19 litre^2 10^-6 mole^-1 second^-1, k2 = 2e-17 litre second^-1
195. actCaMKII_minus_PSD_slash_CaMKII_sbo_10_sbc__2: actCaMKII_minus_PSD_slash_CaMKII_sbo_10_sbc__slash_CaMKII_sbo_10_sbc__cplx [geometry_sbo_1_sbc_] => AMPAR_memb_slash_A831_star_845_star__B831_star_ [geometry_sbo_1_sbc_] + actCaMKII_minus_PSD [geometry_sbo_1_sbc_]
   rate = k3 * actCaMKII_minus_PSD_slash_CaMKII_sbo_10_sbc__slash_CaMKII_sbo_10_sbc__cplx
   with k3 = 5e-18 litre second^-1
196. actCaMKII_minus_PSD_slash_CaMKII_sbo_11_sbc__1: AMPAR_memb_slash_A_B831_star_ [geometry_sbo_1_sbc_] + actCaMKII_minus_PSD [geometry_sbo_1_sbc_] <=> actCaMKII_minus_PSD_slash_CaMKII_sbo_11_sbc__slash_CaMKII_sbo_11_sbc__cplx [geometry_sbo_1_sbc_]
   rate = k1 * AMPAR_memb_slash_A_B831_star_ * actCaMKII_minus_PSD - k2 * actCaMKII_minus_PSD_slash_CaMKII_sbo_11_sbc__slash_CaMKII_sbo_11_sbc__cplx
   with k1 = 2.77776e-19 litre^2 10^-6 mole^-1 second^-1, k2 = 2e-17 litre second^-1
197. actCaMKII_minus_PSD_slash_CaMKII_sbo_11_sbc__2: actCaMKII_minus_PSD_slash_CaMKII_sbo_11_sbc__slash_CaMKII_sbo_11_sbc__cplx [geometry_sbo_1_sbc_] => AMPAR_memb_slash_A831_star__B831_star_ [geometry_sbo_1_sbc_] + actCaMKII_minus_PSD [geometry_sbo_1_sbc_]
   rate = k3 * actCaMKII_minus_PSD_slash_CaMKII_sbo_11_sbc__slash_CaMKII_sbo_11_sbc__cplx
   with k3 = 5e-18 litre second^-1
198. actCaMKII_minus_PSD_slash_CaMKII_sbo_12_sbc__1: AMPAR_memb_slash_A831_star_845_star__B845_star_ [geometry_sbo_1_sbc_] + actCaMKII_minus_PSD [geometry_sbo_1_sbc_] <=> actCaMKII_minus_PSD_slash_CaMKII_sbo_12_sbc__slash_CaMKII_sbo_12_sbc__cplx [geometry_sbo_1_sbc_]
   rate = k1 * AMPAR_memb_slash_A831_star_845_star__B845_star_ * actCaMKII_minus_PSD - k2 * actCaMKII_minus_PSD_slash_CaMKII_sbo_12_sbc__slash_CaMKII_sbo_12_sbc__cplx
   with k1 = 2.77776e-19 litre^2 10^-6 mole^-1 second^-1, k2 = 2e-17 litre second^-1
199. actCaMKII_minus_PSD_slash_CaMKII_sbo_12_sbc__2: actCaMKII_minus_PSD_slash_CaMKII_sbo_12_sbc__slash_CaMKII_sbo_12_sbc__cplx [geometry_sbo_1_sbc_] => AMPAR_memb_slash_A835_star_845_star__B835_star_845_star_ [geometry_sbo_1_sbc_] + actCaMKII_minus_PSD [geometry_sbo_1_sbc_]
   rate = k3 * actCaMKII_minus_PSD_slash_CaMKII_sbo_12_sbc__slash_CaMKII_sbo_12_sbc__cplx
   with k3 = 5e-18 litre second^-1
200. actCaMKII_minus_PSD_slash_CaMKII_sbo_13_sbc__1: AMPAR_memb_slash_A831_star__B845_star_ [geometry_sbo_1_sbc_] + actCaMKII_minus_PSD [geometry_sbo_1_sbc_] <=> actCaMKII_minus_PSD_slash_CaMKII_sbo_13_sbc__slash_CaMKII_sbo_13_sbc__cplx [geometry_sbo_1_sbc_]
   rate = k1 * AMPAR_memb_slash_A831_star__B845_star_ * actCaMKII_minus_PSD - k2 * actCaMKII_minus_PSD_slash_CaMKII_sbo_13_sbc__slash_CaMKII_sbo_13_sbc__cplx
   with k1 = 2.77776e-19 litre^2 10^-6 mole^-1 second^-1, k2 = 2e-17 litre second^-1
201. actCaMKII_minus_PSD_slash_CaMKII_sbo_13_sbc__2: actCaMKII_minus_PSD_slash_CaMKII_sbo_13_sbc__slash_CaMKII_sbo_13_sbc__cplx [geometry_sbo_1_sbc_] => AMPAR_memb_slash_A831_star__B831_star_845_star_ [geometry_sbo_1_sbc_] + actCaMKII_minus_PSD [geometry_sbo_1_sbc_]
   rate = k3 * actCaMKII_minus_PSD_slash_CaMKII_sbo_13_sbc__slash_CaMKII_sbo_13_sbc__cplx
   with k3 = 5e-18 litre second^-1
202. actCaMKII_minus_PSD_slash_CaMKII_sbo_14_sbc__1: AMPAR_memb_slash_A831_star_845_star__B [geometry_sbo_1_sbc_] + actCaMKII_minus_PSD [geometry_sbo_1_sbc_] <=> actCaMKII_minus_PSD_slash_CaMKII_sbo_14_sbc__slash_CaMKII_sbo_14_sbc__cplx [geometry_sbo_1_sbc_]
   rate = k1 * AMPAR_memb_slash_A831_star_845_star__B * actCaMKII_minus_PSD - k2 * actCaMKII_minus_PSD_slash_CaMKII_sbo_14_sbc__slash_CaMKII_sbo_14_sbc__cplx
   with k1 = 2.77776e-19 litre^2 10^-6 mole^-1 second^-1, k2 = 2e-17 litre second^-1
203. actCaMKII_minus_PSD_slash_CaMKII_sbo_14_sbc__2: actCaMKII_minus_PSD_slash_CaMKII_sbo_14_sbc__slash_CaMKII_sbo_14_sbc__cplx [geometry_sbo_1_sbc_] => AMPAR_memb_slash_A831_star_845_star__B831_star_ [geometry_sbo_1_sbc_] + actCaMKII_minus_PSD [geometry_sbo_1_sbc_]
   rate = k3 * actCaMKII_minus_PSD_slash_CaMKII_sbo_14_sbc__slash_CaMKII_sbo_14_sbc__cplx
   with k3 = 5e-18 litre second^-1
204. actCaMKII_minus_PSD_slash_CaMKII_sbo_15_sbc__1: AMPAR_memb_slash_A831_star__B [geometry_sbo_1_sbc_] + actCaMKII_minus_PSD [geometry_sbo_1_sbc_] <=> actCaMKII_minus_PSD_slash_CaMKII_sbo_15_sbc__slash_CaMKII_sbo_15_sbc__cplx [geometry_sbo_1_sbc_]
   rate = k1 * AMPAR_memb_slash_A831_star__B * actCaMKII_minus_PSD - k2 * actCaMKII_minus_PSD_slash_CaMKII_sbo_15_sbc__slash_CaMKII_sbo_15_sbc__cplx
   with k1 = 2.77776e-19 litre^2 10^-6 mole^-1 second^-1, k2 = 2e-17 litre second^-1
205. actCaMKII_minus_PSD_slash_CaMKII_sbo_15_sbc__2: actCaMKII_minus_PSD_slash_CaMKII_sbo_15_sbc__slash_CaMKII_sbo_15_sbc__cplx [geometry_sbo_1_sbc_] => AMPAR_memb_slash_A831_star__B831_star_ [geometry_sbo_1_sbc_] + actCaMKII_minus_PSD [geometry_sbo_1_sbc_]
   rate = k3 * actCaMKII_minus_PSD_slash_CaMKII_sbo_15_sbc__slash_CaMKII_sbo_15_sbc__cplx
   with k3 = 5e-18 litre second^-1
206. PP1_minus_active_PSD_slash_Deph_minus_thr286_1: CaMKII_minus_thr286_minus_CaM_minus_PSD [geometry_sbo_1_sbc_] + PP1_minus_active_PSD [geometry_sbo_1_sbc_] <=> PP1_minus_active_PSD_slash_Deph_minus_thr286_slash_Deph_minus_thr286_cplx [geometry_sbo_1_sbc_]
   rate = k1 * CaMKII_minus_thr286_minus_CaM_minus_PSD * PP1_minus_active_PSD - k2 * PP1_minus_active_PSD_slash_Deph_minus_thr286_slash_Deph_minus_thr286_cplx
   with k1 = 4.99998e-18 litre^2 10^-6 mole^-1 second^-1, k2 = 8e-18 litre second^-1
207. PP1_minus_active_PSD_slash_Deph_minus_thr286_2: PP1_minus_active_PSD_slash_Deph_minus_thr286_slash_Deph_minus_thr286_cplx [geometry_sbo_1_sbc_] => CaMKII_minus_CaM_minus_PSD [geometry_sbo_1_sbc_] + PP1_minus_active_PSD [geometry_sbo_1_sbc_]
   rate = k3 * PP1_minus_active_PSD_slash_Deph_minus_thr286_slash_Deph_minus_thr286_cplx
   with k3 = 2e-18 litre second^-1
208. PP1_minus_active_PSD_slash_Deph_minus_thr286b_1: CaMKII_minus_thr286_minus_PSD [geometry_sbo_1_sbc_] + PP1_minus_active_PSD [geometry_sbo_1_sbc_] <=> PP1_minus_active_PSD_slash_Deph_minus_thr286b_slash_Deph_minus_thr286b_cplx [geometry_sbo_1_sbc_]
   rate = k1 * CaMKII_minus_thr286_minus_PSD * PP1_minus_active_PSD - k2 * PP1_minus_active_PSD_slash_Deph_minus_thr286b_slash_Deph_minus_thr286b_cplx
   with k1 = 4.99998e-18 litre^2 10^-6 mole^-1 second^-1, k2 = 8e-18 litre second^-1
209. PP1_minus_active_PSD_slash_Deph_minus_thr286b_2: PP1_minus_active_PSD_slash_Deph_minus_thr286b_slash_Deph_minus_thr286b_cplx [geometry_sbo_1_sbc_] => CaMKII_minus_PSD [geometry_sbo_1_sbc_] + PP1_minus_active_PSD [geometry_sbo_1_sbc_]
   rate = k3 * PP1_minus_active_PSD_slash_Deph_minus_thr286b_slash_Deph_minus_thr286b_cplx
   with k3 = 2e-18 litre second^-1
210. PP1_minus_active_PSD_slash_Deph_minus_thr305_1: CaMKII_star__star__star__minus_PSD [geometry_sbo_1_sbc_] + PP1_minus_active_PSD [geometry_sbo_1_sbc_] <=> PP1_minus_active_PSD_slash_Deph_minus_thr305_slash_Deph_minus_thr305_cplx [geometry_sbo_1_sbc_]
   rate = k1 * CaMKII_star__star__star__minus_PSD * PP1_minus_active_PSD - k2 * PP1_minus_active_PSD_slash_Deph_minus_thr305_slash_Deph_minus_thr305_cplx
   with k1 = 4.99998e-18 litre^2 10^-6 mole^-1 second^-1, k2 = 8e-18 litre second^-1
211. PP1_minus_active_PSD_slash_Deph_minus_thr305_2: PP1_minus_active_PSD_slash_Deph_minus_thr305_slash_Deph_minus_thr305_cplx [geometry_sbo_1_sbc_] => CaMKII_minus_thr286_minus_PSD [geometry_sbo_1_sbc_] + PP1_minus_active_PSD [geometry_sbo_1_sbc_]
   rate = k3 * PP1_minus_active_PSD_slash_Deph_minus_thr305_slash_Deph_minus_thr305_cplx
   with k3 = 2e-18 litre second^-1
212. PP1_minus_active_PSD_slash_Deph_minus_thr286c_1: CaMKII_star__star__star__minus_PSD [geometry_sbo_1_sbc_] + PP1_minus_active_PSD [geometry_sbo_1_sbc_] <=> PP1_minus_active_PSD_slash_Deph_minus_thr286c_slash_Deph_minus_thr286c_cplx [geometry_sbo_1_sbc_]
   rate = k1 * CaMKII_star__star__star__minus_PSD * PP1_minus_active_PSD - k2 * PP1_minus_active_PSD_slash_Deph_minus_thr286c_slash_Deph_minus_thr286c_cplx
   with k1 = 4.99998e-18 litre^2 10^-6 mole^-1 second^-1, k2 = 8e-18 litre second^-1
213. PP1_minus_active_PSD_slash_Deph_minus_thr286c_2: PP1_minus_active_PSD_slash_Deph_minus_thr286c_slash_Deph_minus_thr286c_cplx [geometry_sbo_1_sbc_] => CaMKII_minus_thr305_minus_PSD [geometry_sbo_1_sbc_] + PP1_minus_active_PSD [geometry_sbo_1_sbc_]
   rate = k3 * PP1_minus_active_PSD_slash_Deph_minus_thr286c_slash_Deph_minus_thr286c_cplx
   with k3 = 2e-18 litre second^-1
214. PP1_minus_active_PSD_slash_PP1_1: AMPAR_memb_slash_A845_star__B845_star_ [geometry_sbo_1_sbc_] + PP1_minus_active_PSD [geometry_sbo_1_sbc_] <=> PP1_minus_active_PSD_slash_PP1_slash_PP1_cplx [geometry_sbo_1_sbc_]
   rate = k1 * AMPAR_memb_slash_A845_star__B845_star_ * PP1_minus_active_PSD - k2 * PP1_minus_active_PSD_slash_PP1_slash_PP1_cplx
   with k1 = 8.7498e-18 litre^2 10^-6 mole^-1 second^-1, k2 = 6.8e-18 litre second^-1
215. PP1_minus_active_PSD_slash_PP1_2: PP1_minus_active_PSD_slash_PP1_slash_PP1_cplx [geometry_sbo_1_sbc_] => AMPAR_memb_slash_A_B845_star_ [geometry_sbo_1_sbc_] + PP1_minus_active_PSD [geometry_sbo_1_sbc_]
   rate = k3 * PP1_minus_active_PSD_slash_PP1_slash_PP1_cplx
   with k3 = 1.7e-18 litre second^-1
216. PP1_minus_active_PSD_slash_PP1_sbo_1_sbc__1: AMPAR_memb_slash_A845_star__B845_star_ [geometry_sbo_1_sbc_] + PP1_minus_active_PSD [geometry_sbo_1_sbc_] <=> PP1_minus_active_PSD_slash_PP1_sbo_1_sbc__slash_PP1_sbo_1_sbc__cplx [geometry_sbo_1_sbc_]
   rate = k1 * AMPAR_memb_slash_A845_star__B845_star_ * PP1_minus_active_PSD - k2 * PP1_minus_active_PSD_slash_PP1_sbo_1_sbc__slash_PP1_sbo_1_sbc__cplx
   with k1 = 8.7498e-18 litre^2 10^-6 mole^-1 second^-1, k2 = 6.8e-18 litre second^-1
217. PP1_minus_active_PSD_slash_PP1_sbo_1_sbc__2: PP1_minus_active_PSD_slash_PP1_sbo_1_sbc__slash_PP1_sbo_1_sbc__cplx [geometry_sbo_1_sbc_] => AMPAR_memb_slash_A845_star__B [geometry_sbo_1_sbc_] + PP1_minus_active_PSD [geometry_sbo_1_sbc_]
   rate = k3 * PP1_minus_active_PSD_slash_PP1_sbo_1_sbc__slash_PP1_sbo_1_sbc__cplx
   with k3 = 1.7e-18 litre second^-1
218. PP1_minus_active_PSD_slash_PP1_sbo_2_sbc__1: AMPAR_memb_slash_A845_star__B [geometry_sbo_1_sbc_] + PP1_minus_active_PSD [geometry_sbo_1_sbc_] <=> PP1_minus_active_PSD_slash_PP1_sbo_2_sbc__slash_PP1_sbo_2_sbc__cplx [geometry_sbo_1_sbc_]
   rate = k1 * AMPAR_memb_slash_A845_star__B * PP1_minus_active_PSD - k2 * PP1_minus_active_PSD_slash_PP1_sbo_2_sbc__slash_PP1_sbo_2_sbc__cplx
   with k1 = 8.7498e-18 litre^2 10^-6 mole^-1 second^-1, k2 = 6.8e-18 litre second^-1
219. PP1_minus_active_PSD_slash_PP1_sbo_2_sbc__2: PP1_minus_active_PSD_slash_PP1_sbo_2_sbc__slash_PP1_sbo_2_sbc__cplx [geometry_sbo_1_sbc_] => AMPAR_memb_slash_A_B [geometry_sbo_1_sbc_] + PP1_minus_active_PSD [geometry_sbo_1_sbc_]
   rate = k3 * PP1_minus_active_PSD_slash_PP1_sbo_2_sbc__slash_PP1_sbo_2_sbc__cplx
   with k3 = 1.7e-18 litre second^-1
220. PP1_minus_active_PSD_slash_PP1_sbo_3_sbc__1: AMPAR_memb_slash_A_B845_star_ [geometry_sbo_1_sbc_] + PP1_minus_active_PSD [geometry_sbo_1_sbc_] <=> PP1_minus_active_PSD_slash_PP1_sbo_3_sbc__slash_PP1_sbo_3_sbc__cplx [geometry_sbo_1_sbc_]
   rate = k1 * AMPAR_memb_slash_A_B845_star_ * PP1_minus_active_PSD - k2 * PP1_minus_active_PSD_slash_PP1_sbo_3_sbc__slash_PP1_sbo_3_sbc__cplx
   with k1 = 8.7498e-18 litre^2 10^-6 mole^-1 second^-1, k2 = 6.8e-18 litre second^-1
221. PP1_minus_active_PSD_slash_PP1_sbo_3_sbc__2: PP1_minus_active_PSD_slash_PP1_sbo_3_sbc__slash_PP1_sbo_3_sbc__cplx [geometry_sbo_1_sbc_] => AMPAR_memb_slash_A_B [geometry_sbo_1_sbc_] + PP1_minus_active_PSD [geometry_sbo_1_sbc_]
   rate = k3 * PP1_minus_active_PSD_slash_PP1_sbo_3_sbc__slash_PP1_sbo_3_sbc__cplx
   with k3 = 1.7e-18 litre second^-1
222. PP1_minus_active_PSD_slash_PP1_sbo_4_sbc__1: AMPAR_memb_slash_A831_star_845_star__B845_star_ [geometry_sbo_1_sbc_] + PP1_minus_active_PSD [geometry_sbo_1_sbc_] <=> PP1_minus_active_PSD_slash_PP1_sbo_4_sbc__slash_PP1_sbo_4_sbc__cplx [geometry_sbo_1_sbc_]
   rate = k1 * AMPAR_memb_slash_A831_star_845_star__B845_star_ * PP1_minus_active_PSD - k2 * PP1_minus_active_PSD_slash_PP1_sbo_4_sbc__slash_PP1_sbo_4_sbc__cplx
   with k1 = 8.7498e-18 litre^2 10^-6 mole^-1 second^-1, k2 = 6.8e-18 litre second^-1
223. PP1_minus_active_PSD_slash_PP1_sbo_4_sbc__2: PP1_minus_active_PSD_slash_PP1_sbo_4_sbc__slash_PP1_sbo_4_sbc__cplx [geometry_sbo_1_sbc_] => AMPAR_memb_slash_A831_star__B845_star_ [geometry_sbo_1_sbc_] + PP1_minus_active_PSD [geometry_sbo_1_sbc_]
   rate = k3 * PP1_minus_active_PSD_slash_PP1_sbo_4_sbc__slash_PP1_sbo_4_sbc__cplx
   with k3 = 1.7e-18 litre second^-1
224. PP1_minus_active_PSD_slash_PP1_sbo_5_sbc__1: AMPAR_memb_slash_A831_star_845_star__B845_star_ [geometry_sbo_1_sbc_] + PP1_minus_active_PSD [geometry_sbo_1_sbc_] <=> PP1_minus_active_PSD_slash_PP1_sbo_5_sbc__slash_PP1_sbo_5_sbc__cplx [geometry_sbo_1_sbc_]
   rate = k1 * AMPAR_memb_slash_A831_star_845_star__B845_star_ * PP1_minus_active_PSD - k2 * PP1_minus_active_PSD_slash_PP1_sbo_5_sbc__slash_PP1_sbo_5_sbc__cplx
   with k1 = 8.7498e-18 litre^2 10^-6 mole^-1 second^-1, k2 = 6.8e-18 litre second^-1
225. PP1_minus_active_PSD_slash_PP1_sbo_5_sbc__2: PP1_minus_active_PSD_slash_PP1_sbo_5_sbc__slash_PP1_sbo_5_sbc__cplx [geometry_sbo_1_sbc_] => AMPAR_memb_slash_A831_star_845_star__B [geometry_sbo_1_sbc_] + PP1_minus_active_PSD [geometry_sbo_1_sbc_]
   rate = k3 * PP1_minus_active_PSD_slash_PP1_sbo_5_sbc__slash_PP1_sbo_5_sbc__cplx
   with k3 = 1.7e-18 litre second^-1
226. PP1_minus_active_PSD_slash_PP1_sbo_6_sbc__1: AMPAR_memb_slash_A831_star__B845_star_ [geometry_sbo_1_sbc_] + PP1_minus_active_PSD [geometry_sbo_1_sbc_] <=> PP1_minus_active_PSD_slash_PP1_sbo_6_sbc__slash_PP1_sbo_6_sbc__cplx [geometry_sbo_1_sbc_]
   rate = k1 * AMPAR_memb_slash_A831_star__B845_star_ * PP1_minus_active_PSD - k2 * PP1_minus_active_PSD_slash_PP1_sbo_6_sbc__slash_PP1_sbo_6_sbc__cplx
   with k1 = 8.7498e-18 litre^2 10^-6 mole^-1 second^-1, k2 = 6.8e-18 litre second^-1
227. PP1_minus_active_PSD_slash_PP1_sbo_6_sbc__2: PP1_minus_active_PSD_slash_PP1_sbo_6_sbc__slash_PP1_sbo_6_sbc__cplx [geometry_sbo_1_sbc_] => AMPAR_memb_slash_A831_star__B [geometry_sbo_1_sbc_] + PP1_minus_active_PSD [geometry_sbo_1_sbc_]
   rate = k3 * PP1_minus_active_PSD_slash_PP1_sbo_6_sbc__slash_PP1_sbo_6_sbc__cplx
   with k3 = 1.7e-18 litre second^-1
228. PP1_minus_active_PSD_slash_PP1_sbo_7_sbc__1: AMPAR_memb_slash_A831_star_845_star__B [geometry_sbo_1_sbc_] + PP1_minus_active_PSD [geometry_sbo_1_sbc_] <=> PP1_minus_active_PSD_slash_PP1_sbo_7_sbc__slash_PP1_sbo_7_sbc__cplx [geometry_sbo_1_sbc_]
   rate = k1 * AMPAR_memb_slash_A831_star_845_star__B * PP1_minus_active_PSD - k2 * PP1_minus_active_PSD_slash_PP1_sbo_7_sbc__slash_PP1_sbo_7_sbc__cplx
   with k1 = 8.7498e-18 litre^2 10^-6 mole^-1 second^-1, k2 = 6.8e-18 litre second^-1
229. PP1_minus_active_PSD_slash_PP1_sbo_7_sbc__2: PP1_minus_active_PSD_slash_PP1_sbo_7_sbc__slash_PP1_sbo_7_sbc__cplx [geometry_sbo_1_sbc_] => AMPAR_memb_slash_A831_star__B [geometry_sbo_1_sbc_] + PP1_minus_active_PSD [geometry_sbo_1_sbc_]
   rate = k3 * PP1_minus_active_PSD_slash_PP1_sbo_7_sbc__slash_PP1_sbo_7_sbc__cplx
   with k3 = 1.7e-18 litre second^-1
230. PP1_minus_active_PSD_slash_PP1_sbo_8_sbc__1: AMPAR_memb_slash_A831_star_845_star__B845_star_ [geometry_sbo_1_sbc_] + PP1_minus_active_PSD [geometry_sbo_1_sbc_] <=> PP1_minus_active_PSD_slash_PP1_sbo_8_sbc__slash_PP1_sbo_8_sbc__cplx [geometry_sbo_1_sbc_]
   rate = k1 * AMPAR_memb_slash_A831_star_845_star__B845_star_ * PP1_minus_active_PSD - k2 * PP1_minus_active_PSD_slash_PP1_sbo_8_sbc__slash_PP1_sbo_8_sbc__cplx
   with k1 = 8.7498e-18 litre^2 10^-6 mole^-1 second^-1, k2 = 1.4e-17 litre second^-1
231. PP1_minus_active_PSD_slash_PP1_sbo_8_sbc__2: PP1_minus_active_PSD_slash_PP1_sbo_8_sbc__slash_PP1_sbo_8_sbc__cplx [geometry_sbo_1_sbc_] => AMPAR_memb_slash_A845_star__B845_star_ [geometry_sbo_1_sbc_] + PP1_minus_active_PSD [geometry_sbo_1_sbc_]
   rate = k3 * PP1_minus_active_PSD_slash_PP1_sbo_8_sbc__slash_PP1_sbo_8_sbc__cplx
   with k3 = 3.5e-18 litre second^-1
232. PP1_minus_active_PSD_slash_PP1_sbo_9_sbc__1: AMPAR_memb_slash_A831_star__B845_star_ [geometry_sbo_1_sbc_] + PP1_minus_active_PSD [geometry_sbo_1_sbc_] <=> PP1_minus_active_PSD_slash_PP1_sbo_9_sbc__slash_PP1_sbo_9_sbc__cplx [geometry_sbo_1_sbc_]
   rate = k1 * AMPAR_memb_slash_A831_star__B845_star_ * PP1_minus_active_PSD - k2 * PP1_minus_active_PSD_slash_PP1_sbo_9_sbc__slash_PP1_sbo_9_sbc__cplx
   with k1 = 8.7498e-18 litre^2 10^-6 mole^-1 second^-1, k2 = 1.4e-17 litre second^-1
233. PP1_minus_active_PSD_slash_PP1_sbo_9_sbc__2: PP1_minus_active_PSD_slash_PP1_sbo_9_sbc__slash_PP1_sbo_9_sbc__cplx [geometry_sbo_1_sbc_] => AMPAR_memb_slash_A_B845_star_ [geometry_sbo_1_sbc_] + PP1_minus_active_PSD [geometry_sbo_1_sbc_]
   rate = k3 * PP1_minus_active_PSD_slash_PP1_sbo_9_sbc__slash_PP1_sbo_9_sbc__cplx
   with k3 = 3.5e-18 litre second^-1
234. PP1_minus_active_PSD_slash_PP1_sbo_10_sbc__1: AMPAR_memb_slash_A831_star_845_star__B [geometry_sbo_1_sbc_] + PP1_minus_active_PSD [geometry_sbo_1_sbc_] <=> PP1_minus_active_PSD_slash_PP1_sbo_10_sbc__slash_PP1_sbo_10_sbc__cplx [geometry_sbo_1_sbc_]
   rate = k1 * AMPAR_memb_slash_A831_star_845_star__B * PP1_minus_active_PSD - k2 * PP1_minus_active_PSD_slash_PP1_sbo_10_sbc__slash_PP1_sbo_10_sbc__cplx
   with k1 = 8.7498e-18 litre^2 10^-6 mole^-1 second^-1, k2 = 1.4e-17 litre second^-1
235. PP1_minus_active_PSD_slash_PP1_sbo_10_sbc__2: PP1_minus_active_PSD_slash_PP1_sbo_10_sbc__slash_PP1_sbo_10_sbc__cplx [geometry_sbo_1_sbc_] => AMPAR_memb_slash_A845_star__B [geometry_sbo_1_sbc_] + PP1_minus_active_PSD [geometry_sbo_1_sbc_]
   rate = k3 * PP1_minus_active_PSD_slash_PP1_sbo_10_sbc__slash_PP1_sbo_10_sbc__cplx
   with k3 = 3.5e-18 litre second^-1
236. PP1_minus_active_PSD_slash_PP1_sbo_11_sbc__1: AMPAR_memb_slash_A831_star__B [geometry_sbo_1_sbc_] + PP1_minus_active_PSD [geometry_sbo_1_sbc_] <=> PP1_minus_active_PSD_slash_PP1_sbo_11_sbc__slash_PP1_sbo_11_sbc__cplx [geometry_sbo_1_sbc_]
   rate = k1 * AMPAR_memb_slash_A831_star__B * PP1_minus_active_PSD - k2 * PP1_minus_active_PSD_slash_PP1_sbo_11_sbc__slash_PP1_sbo_11_sbc__cplx
   with k1 = 8.7498e-18 litre^2 10^-6 mole^-1 second^-1, k2 = 1.4e-17 litre second^-1